EC 1.11.1.1: NADH peroxidase (BRENDA)
Synonyms: apoplastic class III peroxidase, apoplastic peroxidase, diphosphopyridine nucleotide peroxidase, DPN peroxidase, DPNH peroxidase, NAD peroxidase, NADH oxidase, NADH peroxidase, NADH-peroxidase, NADH-POD, NADH-PX, NADH2 peroxidase, NADH:H2O2 oxidoreductase, NADH:O2 oxidoreductase, nicotinamide adenine dinucleotide peroxidase, nigerythrin, non-haem diiron protein, NPR, Npx, NPXase, P2, peroxidase, nicotinamide adenine dinucleotide, POD, reverse rubrerythrin, revRbr, ruberythrin
BRENDA pathways: non-pathway related
MetaCyc pathways: menaquinol-4 biosynthesis II

Cox, C.; Camus, P.; Buret, J.; Duvivier, J. An enzymatic cycling procedure for NAD+ using an irreversible reaction with NAD+-peroxidase (1982), Anal. Biochem., 119, 185-193.
Organisms: Enterococcus faecalis
Substrates and products: NADH cannot be replaced by NADPH; NADH + H2O2 => NAD+ + H2O
KM: 0.002 mM for NADH; 0.08 mM for H2O2
pH optimum: 5.5
pH range: 5-8.5 (90% of maximal activity at pH 5.0, 32% of maximal activity at pH 8.5)
Temperature optimum: 30 °C

Dolin, M.I. Reduced diphosphopyridine nucleotide peroxidase. Intermediates formed on reduction of the enzyme with dithionite or reduced diphosphopyridine nucleotide (1975), J. Biol. Chem., 250, 310-317.
Organisms: Enterococcus faecalis, Enterococcus faecalis 10C1
Cofactors: FAD (2 mol flavin and 1 mol of a non-flavin electron acceptor at the active site) [Enterococcus faecalis]
Inhibitors (-): NADPH [Enterococcus faecalis]; phenylmercuric acetate (70% loss of activity after 24 h) [Enterococcus faecalis]

Dolin, M.I. The Streptococcus faecalis oxidase for reduced diphosphopyridine nucleotide. III. Isolation and properties of a flavin peroxidase for reduced diphosphopyridine nucleotide (1957), J. Biol. Chem., 225, 557-573.
Organisms: Enterococcus faecalis
Natural substrates and products: NADH + H2O2 -> NAD+ + H2O
Substrates and products: ferricyanide + H2O2 -> ferrocyanide + H2O; NADH cannot be replaced by reduced cytochrome c, H2O2 cannot be replaced by Cu2+, Fe3+, SeO32+, NO3-, NO2-, oxidized glutathione, cystine, lipoic acid disulfide, dehydroascorbic acid, cytochrome c, FAD, flavin mononucleotide, riboflavin, 2,6-dichlorophenolindophenol, methylene blue, brilliant cresyl blue; NADH + H2O2 -> NAD+ + H2O (H2O2 can be replaced by 1,4-naphthoquinone which is one third as effective as H2O2)
Cofactors: FAD (FAD-flavoprotein, 1 mol FAD per 1 mol enzyme)
Metals and ions: Fe (small amounts, significance unknown); no Mo, Cu, Mn, Zn
Inhibitors (-): Ag+ (98% inhibition at 0.01 mM); Cl- (strong inhibitor); Co2+ (25% inhibition at 1 mM); Cu2+ (85% inhibition at 1 mM); H2O2 (43% inhibition at 16.5 mM); Hg2+ (21% inhibition at 0.01 mM); NaN3 (15% inhibition at 50 mM); p-chloromercuribenzoate (20% inhibition at 0.33 mM); Pb2+ (49% inhibition at 0.33 mM); SO42- (strong inhibitor)
KM: 0.1 mM for ferricyanide
kcat: 83.3 s-1 for NADH (under standard assay conditions)
Specific activity: 8500-9000 U/ml, calculated as change of 0.01 of optical density
Molecular weight: 120000 Da (calculation from FAD content)
pH optimum: 4.5 (ferricyanide); 5.2-5.4 (substrate H2O2 in acetate or phosphate buffer)
Temperature optimum: 26 °C
Purification: partial

Hansson, L.; Häggström, M.H. Effects of growth conditions on the activities of superoxide dismutase and NADH-oxidase/NADH-peroxidase in Streptococcus lactis (1984), Curr. Microbiol., 10, 345-352.
Organisms: Lactococcus lactis
Protein: effect of growth conditions on enzyme formation
Substrates and products: NADH + H2O2 -> NAD+ + H2O (discussion of metabolic pathways)

Dolin, M.I. DPNH peroxidase: effector activities of DPN (1977), Biochem. Biophys. Res. Commun., 78, 393-400.
Organisms: Enterococcus faecalis
Substrates and products: NADH + H2O2 -> NAD+ + H2O
Cofactors: FAD
Activators (+): NAD+ (prevents formation of unstable intermediate of the enzyme and lowers Km for H2O2)
Inhibitors (-): NADH (NADH converts the enzyme to an unstable intermediate that decays to inactive enzyme at suboptimal H2O2 concentrations)
KM: 0.0068 mM for NADH; 0.02 mM for H2O2
kcat: 66.7 s-1 for H2O2 (calculated per flavin)
Subunits: dimer (2 * 60000, calculation from FAD content)
Molecular weight: 60000 Da (2 * 60000, calculation from FAD content)
Stability: 25°C, without H2O2 in assay system 85% loss of activity in 30 min

Walker, G.A.; Kilgour, G.L. Pyridine nucleotide oxidizing enzymes of Lactobacillus casei. II. Oxidase and peroxidase (1965), Arch. Biochem. Biophys., 111, 534-539.
Organisms: Lacticaseibacillus casei
Substrates and products: ferricyanide + H2O2 -> ferrocyanide + H2O; H2O2 cannot be replaced by methylene blue, indophenol, or benzoquinone; NADH + H2O2 -> NAD+ + H2O (NADPH is only 8% as active as NADH)
Cofactors: FAD
Inhibitors (-): N-ethylmaleimide (50% inhibition at 1 mM); p-hydroxymercuribenzoate (100% inhibition at 1 mM)
pH optimum: 5.4
pH stability: 2.8 (complete loss of activity after 2 h); 3 (19% of enzyme activity after 2 h); 3.25 (86% of enzyme activity after 2 h); 3.5 (no loss of enzyme activity after 2 h)
Thermal stability: 5 °C (1 month); 50 °C (5 min); 60 °C (5 min, 20% loss of activity); 70 °C (complete loss of activity)
Storage: 5°C, pH 7.0, 1 month
Purification: partial, peroxidase activity cannot be separated from oxidase acitivity

Yeh, J.I.; Claiborne, A.; Hol, W.G.J. Structure of the native cysteinesulfenic acid redox center of enterococcal NADH peroxidase refined at 2.8.ANG. resolution (1996), Biochemistry, 35, 9951-9957.
Organisms: Enterococcus faecalis
Protein: npr (P37062)
Cofactors: FAD

Miller, H.; Poole, L.B.; Claiborne, A. Heterogeneity among the flavin-containing NADH peroxidases of group D streptococci. Analysis of the enzyme from Streptococcus faecalis ATCC 9790 (1990), J. Biol. Chem., 265, 9857-9863.
Organisms: Enterococcus faecalis
Protein: Enterococcus hirae
Natural substrates and products: NADH + H2O2 -> NAD+ + H2O (elimination of toxic H2O2, regeneration of oxidized pyridine nucleotide which is essential to the strictly fermentative metabolism)
Cofactors: FAD (enzyme contains flavin and non-flavin redox centers)
Inhibitors (-): Ethyl hydroperoxide
KM: 0.0025 mM for NADH
Specific activity: 86 µmol/min/mg
pH stability: 5.4 (45 min stable)
Storage: -20°C, 50 mM phosphate buffer pH 7.0

Thomas, E.L.; Pera, K.A. Oxygen metabolism of Streptococcus mutans: uptake of oxygen and release of superoxide and hydrogen peroxide (1983), J. Bacteriol., 154, 1236-1244.
Organisms: Streptococcus mutans
Substrates and products: NADH + H2O2 -> NAD+ + H2O

Schiering, N.; Stoll, V.S.; Blanchart, J.S.; Pai, E.F. Crystallization and preliminary x-ray diffraction study of the flavoprotein NADH peroxidase from Streptococcus faecalis 10C1 (1989), J. Biol. Chem., 264, 21144-21145.
Organisms: Enterococcus faecalis, Enterococcus faecalis 10C1
Subunits: tetramer (concluded from crystal structure) [Enterococcus faecalis]
Crystal structure: hanging drop vapor diffusion method [Enterococcus faecalis]

Claiborne, A.; Ahmed, S.A.; Ross, P.; Miller, H. The Streptococcal NADH peroxidase and NADH oxidase: structural and mechanistic aspects (1991), Flavins and Flavoproteins (Proc. Int. Symp. , 10th, Meeting Date 1990, Curti, B. , Ronchi S. , Zanetti, G. , eds. ) de Gruyter, Berlin, New York, , 667-670.
Organisms: Enterococcus faecalis
Substrates and products: NADH + H2O2 -> NAD+ + H2O
Cofactors: FAD (enzyme contains flavin and non-flavin redox centers)
Subunits: tetramer (4 * 46000, concluded from crystal structure)
Molecular weight: 46000 Da (4 * 46000, concluded from crystal structure)

Stehle, T.; Ahmed, S.A.; Claiborne, A.; Schulz, G.E. Structure of NADH peroxidase from Streptococcus faecalis 10C1 refined at 2.16 A resolution (1991), J. Mol. Biol., 221, 1325-1344.
Organisms: Enterococcus faecalis
Cofactors: FAD
Subunits: tetramer (concluded from crystal structure)

Stehle, T.; Schulz, G.E.; Ahmed, S.A.; Claiborne, A. The structure of NADH peroxidase from Streptococcus faecalis (1991), Flavins and Flavoproteins (Proc. Int. Symp. , 10th, Meeting Date 1990, Curti, B. , Ronchi S. , Zanetti, G. , eds. ) de Gruyter, Berlin, New York, , 651-654.
Organisms: Enterococcus faecalis
Substrates and products: NADH + H2O2 -> NAD+ + H2O
Cofactors: FAD (enzyme contains flavin and non-flavin redox centers)
Subunits: tetramer (4 * 46000, identical); tetramer (structure of active site)
Molecular weight: 46000 Da (4 * 46000, identical)

Poole, L.B.; Claiborne, A. The non-flavin redox center of the streptococcal NADH peroxidase. II. Evidence for a stabilized cysteine-sulfenic acid (1989), J. Biol. Chem., 264, 12330-12338.
Organisms: Enterococcus faecalis
Cofactors: FAD (enzyme contains flavin and non-flavin redox centers)
Subunits: tetramer (4 * 46000, identical)
Molecular weight: 46000 Da (4 * 46000, identical)
Stability: low concentrations of urea stabilize an intermediate state in the transition between native and denatured form

Ahmed, A.S.; Ross, P.; Miller, H.; Claiborne, A. Sequence fingerprints for the disulfide reductases: application to the streptococcal NADH peroxidase (1991), Flavins and Flavoproteins (Proc. Int. Symp. , 10th, Meeting Date 1990, Curti, B. , Ronchi S. , Zanetti, G. , eds. ) de Gruyter, Berlin, New York, , 647-650.
Organisms: Enterococcus faecalis

Coulter, E.D.; Shenvi, N.V.; Kurtz, D.M., Jr. NADH peroxidase activity of rubrerythrin (1999), Biochem. Biophys. Res. Commun., 255, 317-323.
Organisms: Clostridium perfringens, Desulfovibrio vulgaris
Substrates and products: NADH + H2O2 -> NAD+ + H2O [Clostridium perfringens, Desulfovibrio vulgaris]; reduced o-dianisidine + H2O2 -> oxidised o-dianisidine + H2O [Desulfovibrio vulgaris]
Subunits: dimer (2 * 22000) [Clostridium perfringens, Desulfovibrio vulgaris]
Molecular weight: 22000 Da (2 * 22000) [Clostridium perfringens, Desulfovibrio vulgaris]
Names used: nigerythrin (non-heme iron protein with NADH peroxidase activity) [Clostridium perfringens]; ruberythrin (non-heme iron protein with NADH peroxidase activity) [Desulfovibrio vulgaris]

Crane, E.J.; Parsonage, D.; Poole, L.B.; Claiborne, A. Analysis of the kinetic mechanism of enterococcal NADH peroxidase reveals catalytic roles for NADH complexes with both oxidized and two-electron-reduced enzyme forms (1995), Biochemistry, 34, 14114-14124.
Organisms: Enterococcus faecalis
Substrates and products: NADH + H2O2 -> NAD+ + H2O (detailed reaction mechanism)
KM: Km values over a pH range from pH 5.5 to pH 8.5
kcat: pH dependence of kcat from pH 5 to pH 9

Crane, E.J.; Yeh, J.I.; Luba, J.; Claiborne, A. Analysis of the kinetic and redox properties of the NADH peroxidase R303M mutant: correlation with the crystal structure (2000), Biochemistry, 39, 10353-10364.
Organisms: Enterococcus faecalis
Protein: npr (P37062) (wild type and mutants)
Substrates and products: NADH + H2O2 -> NAD+ + H2O
Cofactors: FAD
KM: 0.00069 mM for H2O2 (H10Q mutant); 0.001 mM for NADH (R303M mutant); 0.003 mM for NADH (wild type); 0.0064 mM for H2O2 (R303M mutant); 0.0068 mM for NADH (H10Q mutant); 0.014 mM for H2O2 (wild type)
kcat: 0.05 s-1 for NADH (R303M mutant); 0.388 s-1 for NADH (wild type); 0.395 s-1 for NADH (H10Q mutant)
Variants: H10Q (lower Km for H2O2); R303M (significant conformational change, lower Km and kcat)
Crystal structure: hanging drop vapor diffusion method

Mande, S.S.; Parsonage, D.; Claiborne, A.; Hol, W.G.J. Crystallographic analyses of NADH peroxidase Cys42Ala and Cys42Ser mutants: active site structures, mechanistic implications, and an unusual environment of Arg303 (1995), Biochemistry, 34, 6985-6992.
Organisms: Enterococcus faecalis
Protein: Enterococcus faecalis, wild type and mutants
Cofactors: FAD
Variants: C42A (tertial structure very similar to wild type enzyme); C42S (tertial structure very similar to wild type enzyme)
Subunits: tetramer (wild type, C42A and C42S mutants are tetramers, concluded from crystal structure)
Molecular weight: 201400 Da (gel filtration)
Crystal structure: hanging drop vapor diffusion method

Parsonage, D.; Claiborne, A. Analysis of the kinetic and redox properties of NADH peroxidase C42S and C42A mutants lacking the cysteine-sulfenic acid redox center (1995), Biochemistry, 34, 435-441.
Organisms: Enterococcus faecalis, Enterococcus faecalis 10C1
Substrates and products: NADH + H2O2 -> NAD+ + H2O [Enterococcus faecalis, Enterococcus faecalis 10C1]
kcat: 0.000167 s-1 for NADH (C42A mutant at pH 7.0 and 25°C) [Enterococcus faecalis]; 0.0005 s-1 for NADH (C42S mutant at pH 7.0 and 25°C) [Enterococcus faecalis]; 1.17 s-1 for NADH (wild type enzyme at pH 7.0 and 25°C) [Enterococcus faecalis]
Variants: C42A (mutation leads to an almost inactive enzyme) [Enterococcus faecalis]; C42S (mutation leads to an almost inactive enzyme) [Enterococcus faecalis]

Parsonage, D.; Miller, H.; Ross, R.P.; Claiborne, A. Purification and analysis of streptococcal NADH peroxidase expressed in Escherichia coli (1993), J. Biol. Chem., 268, 3161-3167.
Organisms: Enterococcus faecalis, Enterococcus faecalis 10C1
Activators (+): acetate [Enterococcus faecalis]
Inhibitors (-): NAD+ (at pH 5.5 in millimolar range) [Enterococcus faecalis]
Ki: 1.7 mM for NAD+ (at pH 5.5) [Enterococcus faecalis]
KM: Km values at different pH [Enterococcus faecalis]
kcat: kcat at different pH values [Enterococcus faecalis]
Specific activity: 115-125 µmol/min/mg [Enterococcus faecalis]
Subunits: tetramer (4 * 49000, SDS-PAGE) [Enterococcus faecalis]
Molecular weight: 49000 Da (4 * 49000, SDS-PAGE) [Enterococcus faecalis]; 201300 Da (gel filtration) [Enterococcus faecalis]
pH optimum: 5.4 [Enterococcus faecalis]
Thermal stability: 28-47 °C (fully active after 5 h) [Enterococcus faecalis]
Purification: homogeneity [Enterococcus faecalis]

Sakamoto, M.; Komagata, K. Aerobic growth of and activities of NADH oxidase and NADH peroxidase in lactic acid bacteria (1996), J. Ferment. Bioeng., 82, 210-216.
Organisms: Enterococcus faecium, Lacticaseibacillus casei, Lacticaseibacillus rhamnosus, Lactiplantibacillus plantarum, Lentilactobacillus buchneri, Leuconostoc lactis, Levilactobacillus brevis, Pediococcus acidilactici, Pediococcus pentosaceus, Streptococcus thermophilus, Lactobacillus delbrueckii, Leuconostoc mesenteroides, Liquorilactobacillus mali, Loigolactobacillus coryniformis
Protein: subsp. delbrueckii und lactis [Lactobacillus delbrueckii]; subsp. cremoris und mesenteroides [Leuconostoc mesenteroides]; subsp. yamanashiensis [Liquorilactobacillus mali]; subsp. cornyformis [Loigolactobacillus coryniformis]
Specific activity: 0.0000064 µmol/min/mg (with FAD) [Pediococcus acidilactici]; 0.00001 µmol/min/mg (with FAD) [Levilactobacillus brevis]; 0.000012 µmol/min/mg (with FAD) [Loigolactobacillus coryniformis]; 0.00002 µmol/min/mg (with FAD) [Liquorilactobacillus mali]; 0.000021 µmol/min/mg (with FAD) [Lactiplantibacillus plantarum]; 0.000022 µmol/min/mg (with FAD) [Lentilactobacillus buchneri]; 0.000024 µmol/min/mg (with FAD) [Lacticaseibacillus rhamnosus]; 0.000028 µmol/min/mg (with FAD) [Enterococcus faecium]; 0.0000296 µmol/min/mg (with FAD) [Lacticaseibacillus casei]; 0.000032 µmol/min/mg (with FAD) [Pediococcus pentosaceus]; 0.000044 µmol/min/mg (with FAD) [Streptococcus thermophilus]; 0.000049 µmol/min/mg (with FAD) [Leuconostoc lactis]; 0.000081 µmol/min/mg (subspecies cremoris with FAD) [Leuconostoc mesenteroides]; 0.000082 µmol/min/mg (subspecies lactis with FAD) [Lactobacillus delbrueckii]; 0.000083 µmol/min/mg (subspecies mesenteroides with FAD) [Leuconostoc mesenteroides]; 0.00011 µmol/min/mg (subspecies delbrueckii with FAD) [Lactobacillus delbrueckii]

Yeh, J.I.; Claiborne, A. Crystal structures of oxidized and reduced forms of NADH peroxidase (2002), Methods Enzymol., 353, 44-54.
Organisms: Enterococcus faecalis

Davydova, M.N.; Sabirova, R.Z. Antioxidative enzymes of sulfate-reducing bacterium Desulfovibrio desulfuricans: superoxide dismutase and peroxidases (2002), Biochemistry (Moscow), 67, 822-825.
Organisms: Desulfovibrio desulfuricans
Protein: NADH-peroxidase activity in stationary cells is higher than in exponential cells
Natural substrates and products: NADH + H2O2 -> NAD+ + H2O
Localisation: cytoplasm (40% of enzyme activity in cytoplam and membrane fraction); membrane (40% of enzyme activity in cytoplam and membrane fraction); periplasm (60% of enzyme activity)

Simonovicova, M.; Tamas, L.; Huttova, J.; Mistrik, I. Effect of aluminum on oxidative stress related enzymes activities in barley roots (2004), Biol. Plant., 48, 261-266.
Organisms: Hordeum vulgare
Natural substrates and products: NAD+ + H2O -> NADH + H2O2
Substrates and products: NAD+ + H2O -> NADH + H2O2 (it is suggested, that NADH-POD acts in early signalling of oxidative stress through producing H2O2)
Localisation: cell wall
Source tissue: root (tip, approx. 2.5fold increase in activity after exposure to 8 mM Al3+ for 48 h)
Names used: NADH-POD

Lin, C.C.; Kao, C.H. Osmotic stress-induced changes in cell wall peroxidase activity and hydrogen peroxide level in roots of rice seedlings (2002), Plant Growth Regul., 37, 177-184.
Organisms: Oryza sativa
Natural substrates and products: NAD+ + H2O -> NADH + H2O2
Localisation: membrane
Source tissue: root (activity in roots increases after treatment of rice seedlings with 276 mM mannitol for 5 days)
Names used: NADH-POD

Yeh, J.I.; Du, S.; Tortajada, A.; Paulo, J.; Zhang, S. Peptergents: peptide detergents that improve stability and functionality of a membrane protein, glycerol-3-phosphate dehydrogenase (2005), Biochemistry, 44, 16912-16919.
Organisms: Enterococcus casseliflavus
Reaction and mechanism: NADH + H+ + H2O2 = NAD+ + 2 H2O (catalyzes the two-electron reduction of hydrogen peroxide to water using a cysteine-sulfenic acid as a secondary redox center)
Substrates and products: NADH + H2O2 -> NAD+ + H2O; NADH + H2O2 -> NAD+ + H2O (catalyzes the two-electron reduction of hydrogen peroxide to water using a cysteine-sulfenic acid as a secondary redox center)
Stability: The presence of the peptergents V6K, A6D, and a 40:60 mixture of A6D:A6K all extends the enzymatic half-life to over 3-5 times longer than in its absence.
Oxidation stability: Npx is labile, rapidly losing activity under aerobic conditions via spontaneous oxidation of its secondary redox center. The enzyme is oxidized over a period of several weeks at 4 °C or 20°C.; Npx is labile, rapidly losing activity under aerobic conditions via spontaneous oxidation of its secondary redox center. The enzyme is oxidized over a period of several weeks at 4°C or 20°C.
Names used: Npx

Fernandez, R.F.; Kunz, D.A. Bacterial cyanide oxygenase is a suite of enzymes catalyzing the scavenging and adventitious utilization of cyanide as a nitrogenous growth substrate (2005), J. Bacteriol., 187, 6396-6402.
Organisms: Pseudomonas fluorescens
Substrates and products: NADH + H2O2 -> NAD+ + H2O
Subunits: homodimer (2 * 49700, Superdex 200 gel filtration)
Molecular weight: 47000 Da (SDS-PAGE); 49700 Da (2 * 49700, Superdex 200 gel filtration); 49730 Da (MALDI-TOF); 100000 Da (Superdex 200 gel filtration)
Names used: Npx; P2 (one of four separate enzyme fractions of cyanide oxygenase)

Fecht-Christoffers, M.M.; Fuehrs, H.; Braun, H.P.; Horst, W.J. The role of hydrogen peroxide-producing and hydrogen peroxide-consuming peroxidases in the leaf apoplast of cowpea in manganese tolerance (2006), Plant Physiol., 140, 1451-1463.
Organisms: Vigna unguiculata
Protein: cultivars TVu 91 and TVu 1987
Substrates and products: NADH + H2O2 -> NAD+ + H2O
Metals and ions: Mn2+ (0.05 mM, significant enhancement in cultivar TVu 91, but not in TVu 1987)
Activators (+): p-coumaric acid (1.6 mM, significant enhancement of activity)
Source tissue: leaf

La Carbona, S.; Sauvageot, N.; Giard, J.C.; Benachour, A.; Posteraro, B.; Auffray, Y.; Sanguinetti, M.; Hartke, A. Comparative study of the physiological roles of three peroxidases (NADH peroxidase, alkyl hydroperoxide reductase and thiol peroxidase) in oxidative stress response, survival inside macrophages and virulence of Enterococcus faecalis (2007), Mol. Microbiol., 66, 1148-1163.
Organisms: Enterococcus faecalis
Natural substrates and products: Npr is absolutely required for aerobic growth on glycerol and optimal growth on the other substrates
Names used: NPR

Fuehrs, H.; Goetze, S.; Specht, A.; Erban, A.; Gallien, S.; Heintz, D.; Van Dorsselaer, A.; Kopka, J.; Braun, H.P.; Horst, W.J. Characterization of leaf apoplastic peroxidases and metabolites in Vigna unguiculata in response to toxic manganese supply and silicon (2009), J. Exp. Bot., 60, 1663-1678.
Organisms: Vigna unguiculata
Natural substrates and products: NADH + H+ + H2O2 <=> NAD+ + H2O (four peroxidase isoenzymes are isolated, catalyse both H2O2-consuming and H2O2-producing activity)
Metals and ions: Mn2+
Activators (+): benzoic acid (enhances NADH-peroxidase activity in the presence of Mn2+); ferulic acid (enhances NADH-peroxidase activity in the presence of Mn2+); p-coumaric acid (enhances NADH-peroxidase activity in the presence of Mn2+); vanillic acid (enhances NADH-peroxidase activity in the presence of Mn2+)
Source tissue: leaf
pH optimum: 6 (activity assay)
pH range: 5.5-6.5 (four peroxidase isoenzymes)
Purification: separation of proteins on a 1D blue-native gel followed by electroelution, four isoenzymes elutes from the blue-native gels
Names used: apoplastic class III peroxidase; apoplastic peroxidase; NADH peroxidase; POD

Riebe, O.; Fischer, R.J.; Wampler, D.A.; Kurtz, D.M.; Bahl, H. Pathway for H2O2 and O2 detoxification in Clostridium acetobutylicum (2009), Microbiology, 155, 16-24.
Organisms: Clostridium acetobutylicum
Protein: rbr3B (Q97D83)
Natural substrates and products: NADH + H+ + H2O2 -> NAD+ + H2O
Cofactors: rubredoxin (rubredoxin-like Fe(SCys)4-domain)
Specific activity: 0.017 µmol/min/mg (Clostridium acetobutylicum wild-type cell lysate); 0.024 µmol/min/mg (Clostridium acetobutylicum pTrbr3B cell lysate); 0.66 µmol/min/mg (NADH:rubredoxin oxidoreductase, revRbr); 0.993 µmol/min/mg (NADH:rubredoxin oxidoreductase, rubredoxin, revRbr)
Expression: up-regulated (revRbr is massively up-regulated in response to oxidative stress)
Subunits: homotetramer (4 * 21000)
Molecular weight: 21000 Da (determined by SDS-PAGE); 21580 Da (theoretical); 80000 Da (determined by gel filtration)
pH optimum: 7 (activity assay)
Temperature optimum: 23 °C (activity assay at room temperature)
Cloning: the rbr3B gene is cloned into a pThydA vector for expression of the protein in Escherichia coli DH5alpha cells and in Clostridium acetobutylicum ATCC 824
Purification: the crude extract is loaded onto columns containing a Strep-Tactin-Sepharose matrix
Names used: NADH oxidase; NADH peroxidase; NADH:H2O2 oxidoreductase; NADH:O2 oxidoreductase; non-haem diiron protein; reverse rubrerythrin; revRbr

Achary, V.M.; Parinandi, N.L.; Panda, B.B. Aluminum induces oxidative burst, cell wall NADH peroxidase activity, and DNA damage in root cells of Allium cepa L. (2012), Environ. Mol. Mutagen., 53, 550-560.
Organisms: Allium cepa
Natural substrates and products: NADH + H+ + H2O2 -> NAD+ + 2 H2O
Inhibitors (-): potassium cyanide; Salicylhydroxamic acid; Sodium azide
Function: physiological function (role for NADH-PX in the stress response, crucial function of the cell wall-bound NADH-PX in the oxidative burst-mediated cell death and DNA damage in plants under Al3+ stress)
Expression: up-regulated (aluminium induces the cell wall-bound NADH-PX, which contributes to the oxidative burst through the generation of Rreactive oxygen species that lead to cell death and DNA damage in the root cells)
Localisation: cell wall
Source tissue: root
pH optimum: 6.4-7.4 (assay at)
Names used: NADH-PX

Keirsse-Haquin, J.; Picaud, T.; Bordes, L.; de Gracia, A.G.; Desbois, A. Modulation of the flavin-protein interactions in NADH peroxidase and mercuric ion reductase a resonance Raman study (2017), Eur. Biophys. J., 47, 205-223.
Organisms: Enterococcus faecalis
Cofactors: FAD
Source tissue: commercial preparation
Crystal structure: the resonance Raman modes of the oxidized and two-electron reduced forms of Npx are related to very tight flavin-protein interactions maintaining a nearly planar conformation of the isoalloxazine tricycle, a low level of H-bonding at the N1/N5 and O2/O4 sites, and a strong H-bond at N3H. They indicate minimal changes in FAD structure and environment upon either NAD(H) binding or reduction of the sulfinic redox center

Wang, S.; Cazelles, R.; Liao, W.C.; Vazquez-Gonzalez, M.; Zoabi, A.; Abu-Reziq, R.; Willner, I. Mimicking horseradish peroxidase and NADH peroxidase by heterogeneous Cu(2+)-modified graphene oxide nanoparticles (2017), Nano Lett., 17, 2043-2048 .
Organisms: synthetic construct
Substrates and products: NADH + H+ + H2O2 -> NAD+ + 2 H2O
Application: synthesis (Cu2+-ion-modified graphene oxide nanoparticles catalyze the H2O2 oxidation of NADH to the biologically active NAD+ cofactor. The catalytic NAD+ cofactor regeneration system may be coupled to NAD+-dependent enzymes)

Keirsse-Haquin, J.; Picaud, T.; Bordes, L.; de Gracia, A.G.; Desbois, A. Modulation of the flavin-protein interactions in NADH peroxidase and mercuric ion reductase a resonance Raman study (2018), Eur. Biophys. J., 47, 205-223 .
Organisms: Enterococcus faecalis
Cofactors: FAD (flavoprotein. The resonance Raman (RR) modes of the oxidized and twoelectron reduced (EH2) forms of Npx are related to very tight flavin-protein interactions maintaining a nearly planar conformation of the isoalloxazine tricycle, a low level of H-bonding at the N1/N5 and O2/O4 sites, and a strong H-bond at N3H. Minimal changes in FAD structure and environment upon either NAD(H) binding or reduction of the sulfinic redox center)
Cloning: expression in Escherichia coli
Names used: Npx

Naraki, S.; Igimi, S.; Sasaki, Y. NADH peroxidase plays a crucial role in consuming H2O2 in Lactobacillus casei IGM394 (2020), Biosci. Microbiota Food Health, 39, 45-56 .
Organisms: Lacticaseibacillus casei, Lacticaseibacillus casei IGM394
Function: physiological function (NADH peroxidase is a major H2O2-degrading enzyme in Lactobacillus casei IGM394) [Lacticaseibacillus casei]
Names used: NPR [Lacticaseibacillus casei]

Korir, M.L.; Flaherty, R.A.; Rogers, L.M.; Gaddy, J.A.; Aronoff, D.M.; Manning, S.D. Investigation of the role that NADH peroxidase plays in oxidative stress survival in group B Streptococcus (2018), Front. Microbiol., 9, 2786 .
Organisms: Enterococcus faecalis
Function: malfunction (an Enterococcus faecalis npr mutant has similar growth to the wild-type under normal growth conditions, but is more susceptible to killing by H2O2 as well as macrophages); physiological function (Npx is a key factor that allows Group B Streptococcus to survive oxidative and phagosomal stress, and contributes to the inhibition of the ROS burst in human macrophages)
Names used: NPR